Relations of Homo sapiens EPHA1-AS1 in Comparative Toxicogenomics Database, through Pathway Commons

EPHA1-AS1 is affected by Lactic Acid [PMID 30851411]; rifampicin [PMID 24552687].